emetine biosynthesis (MetaCyc pathway; reactions matched in BKMS-react)

- deacetylisoipecoside synthase (EC 4.3.3.3): deacetylisoipecoside + H2O = dopamine + secologanin
   note: natural substrates
   ids: KEGG R05750; MetaCyc 4.3.3.3-RXN; BRENDA BR26150
-  (EC 2.1.1); 7'-O-demethylcephaeline 6',7'-dimethyltransferase (EC 2.1.1.B83); 7'-O-demethylcephaline methyltransferase (EC 2.1.1.B85): S-adenosyl-L-methionine + 7'-O-demethylcephaeline = S-adenosyl-L-homocysteine + cephaeline
   note: natural substrates
   ids: MetaCyc RXN-13795; BRENDA BR49877
- 7'-O-demethylcephaeline 6',7'-dimethyltransferase (EC 2.1.1.B83); cephaline 6'-O-methyltransferase (EC 2.1.1.B84);  (EC 2.1.1): S-adenosyl-L-methionine + cephaeline = S-adenosyl-L-homocysteine + emetine
   note: natural substrates
   ids: MetaCyc RXN-13796; BRENDA BR49878
- cephaline 6'-O-methyltransferase (EC 2.1.1.B84);  (EC 2.1.1): S-adenosyl-L-methionine + 1alpha-(S)-N-deacetylisoipecoside = S-adenosyl-L-homocysteine + 6-O-methyl-N-deacetylisoipecoside
   note: natural substrates
   ids: MetaCyc RXN-13790; BRENDA BS419557
-  (EC 2.1.1): S-adenosyl-L-methionine + 6-O-methyl-N-deacetylisoipecoside aglycon = 6,7-O,O-dimethyl-N-deacetylisoipecoside aglycon + S-adenosyl-L-homocysteine + H+
   note: natural substrates
   ids: MetaCyc RXN-13792
-  (EC 3.2.1); ipecoside beta-D-glucosidase (EC 3.2.1.B16): 1alpha(S)-6-O-methyl-N-deacetylisoipecoside + H2O = 1alpha(S)-6-O-methyl-N-deacetylisoipecoside aglycone + D-glucose
   note: natural substrates
   ids: MetaCyc RXN-13791; BRENDA BS416057
- no enzyme assigned: Protoemetine + Dopamine <=> 7'-O-Dmethylcephaeline + H2O
   note: natural substrates
   ids: MetaCyc RXN-13794
- no enzyme assigned: 6,7-O,O-dimethyl-N-deacetylisoipecoside aglycon = protoemetine
   note: natural substrates
   ids: MetaCyc RXN-13793
Gene names in square brackets are Swiss-Prot proteins with that EC number.